Reaction: a di-trans,poly-cis-dolichol + NADP(+) = a di-trans,poly-cis-polyprenol + NADPH
Not balanced or not checked.
Compounds:
- a di-trans,poly-cis-dolichol (MNXM1560868; rheaP:19495)
- NADP(+) (MNXM5; chebi:58349), C21H25N7O17P3, charge -3, SMILES NC(=O)C1=CC=C[N+]([C@@H]2O[C@H](COP(=O)([O-])OP(=O)([O-])OC[C@H]3O[C@@H](N4C=NC5=C4N=CN=C5N)[C@H](OP(=O)([O-])[O-])[C@@H]3O)[C@@H](O)[C@H]2O)=C1
- a di-trans,poly-cis-polyprenol (MNXM1560869; rheaP:19496)
- NADPH (MNXM738702; chebi:57783), C21H26N7O17P3, charge -4, SMILES NC(=O)C1=CN([C@@H]2O[C@H](COP(=O)([O-])OP(=O)([O-])OC[C@H]3O[C@@H](N4C=NC5=C4N=CN=C5N)[C@H](OP(=O)([O-])[O-])[C@@H]3O)[C@@H](O)[C@H]2O)C=CC1

The same reaction in each source database:
- Rhea: a di-trans,poly-cis-dolichol + NADP(+) = a di-trans,poly-cis-polyprenol + NADPH + H(+)

Names: polyprenal reductase
EC numbers: 1.3.1.94 (polyprenal reductase)
Source identifiers: Rhea 34279
MetaNetX MNXR166958
